# References for The Alanine or Glycine:Cation Symporter (AGCS) Family (TC 2.A.25)

Bualuang A., Kageyama H., Tanaka Y., Incharoensakdi A. and Takabe T. (201). Functional characterization of a member of alanine or glycine: cation symporter family in halotolerant cyanobacterium Aphanothece halophytica. Biosci Biotechnol Biochem. 79(2):230-5.
Kamata, H., S. Akiyama, H. Morosawa, T. Ohta, T. Hamamoto, T. Kambe, Y. Kagawa, and H. Hirata. (1992). Primary structure of the alanine carrier protein of thermophilic bacterium PS3. J. Biol. Chem. 267: 21650-21655.
Kanamori, M., H. Kamata, H. Yagisawa, and H. Hirata. (1999). Overexpression of the alanine carrier protein gene from thermophilic bacterium PS3 in Escherichia coli. J Biochem 125: 454-459.
Moore, B.C. and J.A. Leigh. (2005). Markerless mutagenesis in Methanococcus maripaludis demonstrates roles for alanine dehydrogenase, alanine racemase, and alanine permease. J. Bacteriol. 187: 972-979.
Reizer, J., A. Reizer and M.H. Saier, Jr. (1994). A functional superfamily of sodium/solute symporters. Biochim. Biophys. Acta 1197: 133-166.
Rodionov, D.A., P. Hebbeln, A. Eudes, J. ter Beek, I.A. Rodionova, G.B. Erkens, D.J. Slotboom, M.S. Gelfand, A.L. Osterman, A.D. Hanson, and T. Eitinger. (2009). A novel class of modular transporters for vitamins in prokaryotes. J. Bacteriol. 191: 42-51.
Rodionov, D.A., P.S. Novichkov, E.D. Stavrovskaya, I.A. Rodionova, X. Li, M.D. Kazanov, D.A. Ravcheev, A.V. Gerasimova, A.E. Kazakov, G.Y. Kovaleva, E.A. Permina, O.N. Laikova, R. Overbeek, M.F. Romine, J.K. Fredrickson, A.P. Arkin, I. Dubchak, A.L. Osterman, and M.S. Gelfand. (2011). Comparative genomic reconstruction of transcriptional networks controlling central metabolism in the Shewanella genus. BMC Genomics 12Suppl1: S3.
Yoshida, K., H. Yamaguchi, M. Kinehara, Y.H. Ohki, Y. Nakaura, and Y. Fujita. (2003). Identification of additional TnrA-regulated genes of Bacillus subtilis associated with a TnrA box. Mol. Microbiol. 49: 157-165.